Miscellaneous in Homo sapiens
Subsystem of Swainston2016 - Reconstruction of human metabolic network (Recon 2.2) (BioModels MODEL1603150001), a genome-scale metabolic model of Homo sapiens. It holds 86 reactions and 77 genes.

1. catalase A, peroxisomal, EC 1.11.1.6
   2 hydrogen peroxide => dioxygen + 2 H2O  (peroxisome)
   Genes: CAT [HGNC:1516]
   Evidence: PMID 18634816, 18634817

2. decaprenyl synthase, EC 2.5.1.91
   7 isopentenyl diphosphate(3-) + 2-trans,6-trans-farnesyl diphosphate(3-) => 7 diphosphate(3-) + all trans Decaprenyl diphosphate  (cytoplasm)
   Evidence: PMID 10586494, 16262699
   Note: by analogy to other dimethyl transferase rxns. See PMID: 10586494, human interemidate (from C15 ->C50) not explicitly determined yet, however it is known to occur since this pathway is essential in Q10 synthesis. For human metabolism: may be associated w/ GeneID: 23590 TPRT - recheck lit in future IT and NJ

3. carboxylic acid dissociation, EC 4.2.1.1
   H2O + CO2 <=> H+ + hydrogencarbonate  (cytoplasm)
   Genes: CA1 [HGNC:1368] or CA12 [HGNC:1371] or CA14 [HGNC:1372] or CA2 [HGNC:1373] or CA3 [HGNC:1374] or CA4 [HGNC:1375] or CA6 [HGNC:1380] or CA7 [HGNC:1381] or CA9 [HGNC:1383] or CA13 [HGNC:14914]
   Evidence: PMID 11101628, 11172051, 11676494, 14600151, 7574487

4. carboxylic acid dissociation, EC 4.2.1.1
   H2O + CO2 <=> H+ + hydrogencarbonate  (mitochondrion)
   Genes: CA5A [HGNC:1377] or CA5B [HGNC:1378]
   Evidence: PMID 10677517

5. inorganic triphosphatase, EC 3.6.1.25
   H2O + triphosphate(5-) => H+ + phosphate + diphosphate(3-)  (cytoplasm)
   Evidence: PMID 14802382

6. inorganic triphosphatase, mitochondrial, EC 3.6.1.1
   H2O + triphosphate(5-) => H+ + phosphate + diphosphate(3-)  (mitochondrion)

7. inorganic diphosphatase, endoplasmic reticulum, EC 3.6.1.1
   H2O + diphosphate(3-) => H+ + 2 phosphate  (endoplasmic reticulum)
   Genes: G6PC3 [HGNC:24861] or G6PC2 [HGNC:28906] or G6PC1 [HGNC:4056]

8. inorganic diphosphatase, nuclear, EC 3.6.1.1
   H2O + diphosphate(3-) => H+ + 2 phosphate  (nucleus)

9. Peroxidase (multiple substrates), EC 1.11.1.7
   hydrogen peroxide + methanol => 2 H2O + formaldehyde  (cytoplasm)
   Genes: PRDX6 [HGNC:16753] or EPX [HGNC:3423]
   Evidence: PMID 10464338
   Note: RS/TV (6/3/05) Peroxidases can act on a variety of substrates which are oxidized, not just methanol.

10. alcohol dehydrogenase (methanol), EC 1.1.1.1
   NAD(1-) + methanol <=> H+ + NADH(2-) + formaldehyde  (cytoplasm)
   Genes: ADHFE1 [HGNC:16354] or (ADH1A [HGNC:249] and ADH1B [HGNC:250]) or (ADH1A [HGNC:249] and ADH1C [HGNC:251]) or ADH1A [HGNC:249] or (ADH1B [HGNC:250] and ADH1C [HGNC:251]) or ADH1B [HGNC:250] or ADH1C [HGNC:251] or ADH4 [HGNC:252] or ADH5 [HGNC:253] or ADH6 [HGNC:255] or ADH7 [HGNC:256] or PTGR3 [HGNC:28697]
   Evidence: PMID 11128434, 11762128, 12592711, 9806434

11. Thioredoxin (ubiquinone 10) reductase (NADH), EC 1.8.1.9
   H+ + NADH(2-) + coenzyme Q10 => NAD(1-) + ubiquinol-10  (cytoplasm)
   Genes: TXNRD1 [HGNC:12437]
   Evidence: PMID 12435734, 8577704, 8999974
   Note: Xia et al, 2003, JBC, 2141-2146

12. RE1317, EC 1.1.1.14
   NAD(1-) + L-iditol <=> H+ + NADH(2-) + L-sorbose  (cytoplasm)
   Evidence: PMID 6870831

13. RE2154, EC 1.1.1.50
   H+ + NADH(2-) + 5alpha-pregnane-3,20-dione <=> NAD(1-) + 3alpha-hydroxy-5alpha-pregnan-20-one  (cytoplasm)
   Evidence: PMID 12416991

14. RE2155, EC 1.14.99.10
   dioxygen + H+ + NADH(2-) + 3alpha-hydroxy-5alpha-pregnan-20-one => H2O + NAD(1-) + 21-hydroxyallopregnanolone  (cytoplasm)
   Evidence: PMID 12376740

15. RE2221
   dioxygen + H+ + NADH(2-) + 8-dehydrocholesterol => H2O + NAD(1-) + 27alpha-hydroxy-8-dehydrocholesterol  (cytoplasm)
   Evidence: PMID 11254748, 12581873

16. Peroxidase (multiple substrates), EC 1.11.1.7
   hydrogen peroxide + methanol => 2 H2O + formaldehyde  (lysosome)
   Genes: MPO [HGNC:7218]
   Evidence: PMID 10777476, 14972011
   Note: RS/TV (6/3/05) Peroxidases can act on a variety of substrates which are oxidized, not just methanol.

17. Fe(II):oxygen oxidoreductase Porphyrin and chlorophyll metabolism EC:1.16.3.1
   4 H+ + 4 iron(2+) + dioxygen => 2 H2O + 4 iron(3+)  (extracellular space)
   Genes: FTMT [HGNC:17345] or (CP [HGNC:2295] and FTH1 [HGNC:3976] and FTL [HGNC:3999]) or CP [HGNC:2295]
   Evidence: PMID 16405854, 2154449, 9162052, 9722559

18. RE0702, EC 1.8.1.4
   H2O + hypothiocyanite => hydrogen peroxide + H+ + thiocyanate  (cytoplasm)
   Genes: TPO [HGNC:12015] or PRDX6 [HGNC:16753]
   Evidence: PMID 11013238, 9665099

19. RE0702, EC 1.8.1.4
   H2O + hypothiocyanite => H+ + hydrogen peroxide + thiocyanate  (extracellular space)
   Genes: LPO [HGNC:6678]
   Evidence: PMID 11013238, 9665099

20. RE0702, EC 1.8.1.4
   H2O + hypothiocyanite => H+ + hydrogen peroxide + thiocyanate  (lysosome)
   Genes: PRDX6 [HGNC:16753] or MPO [HGNC:7218]
   Evidence: PMID 11013238, 9665099

21. RE0702, EC 1.8.1.4
   H2O + hypothiocyanite => H+ + hydrogen peroxide + thiocyanate  (mitochondrion)
   Evidence: PMID 11013238, 9665099

22. RE1691, EC 2.8.1.1
   hydrogen cyanide + thiosulfate(2-) <=> H+ + hydrogensulfite + thiocyanate  (mitochondrion)
   Genes: TST [HGNC:12388]
   Evidence: PMID 1953758, 9070219

23. RE0702, EC 1.8.1.4
   H2O + hypothiocyanite => H+ + hydrogen peroxide + thiocyanate  (nucleus)
   Genes: MPO [HGNC:7218]
   Evidence: PMID 11013238, 9665099

24. RE0936
   H2O + beta-casomorphin <=> L-isoleucine + beta-casomorphin (1-6)  (cytoplasm)
   Genes: ACE2 [HGNC:13557]
   Evidence: PMID 10969042, 11815627

25. RE0937
   H2O + neocasomorphin <=> L-isoleucine + neocasomorphin (1-5)  (cytoplasm)
   Genes: ACE2 [HGNC:13557]
   Evidence: PMID 10969042, 11815627

26. RE0936
   H2O + beta-casomorphin <=> L-isoleucine + beta-casomorphin (1-6)  (extracellular space)
   Genes: ACE2 [HGNC:13557]
   Evidence: PMID 10969042, 11815627

27. RE0937
   H2O + neocasomorphin <=> L-isoleucine + neocasomorphin (1-5)  (extracellular space)
   Genes: ACE2 [HGNC:13557]
   Evidence: PMID 10969042, 11815627

28. RE0938
   H2O + apelin-13 <=> L-phenylalanine + apelin (1-12)  (cytoplasm)
   Genes: ACE2 [HGNC:13557]
   Evidence: PMID 10969042, 11384769, 11815627

29. RE2269, EC 3.4.21.39
   2 H2O + kinetensin <=> L-leucine + L-phenylalanine + kinetensin 1-7  (cytoplasm)
   Evidence: PMID 1800960

30. RE2270, EC 3.4.17.1
   H2O + kinetensin <=> L-leucine + kinetensin 1-8  (cytoplasm)
   Evidence: PMID 1800960

31. RE2273, EC 3.4.17.1
   H2O + neuromedin N <=> L-leucine + neuromedin N (1-4)  (cytoplasm)
   Evidence: PMID 1309362

32. RE0938
   H2O + apelin-13 <=> L-phenylalanine + apelin (1-12)  (extracellular space)
   Genes: ACE2 [HGNC:13557]
   Evidence: PMID 10969042, 11384769, 11815627

33. RE2269, EC 3.4.21.39
   2 H2O + kinetensin <=> L-leucine + L-phenylalanine + kinetensin 1-7  (extracellular space)
   Genes: CMA1 [HGNC:2097]
   Evidence: PMID 1800960

34. RE2270, EC 3.4.17.1
   H2O + kinetensin <=> L-leucine + kinetensin 1-8  (extracellular space)
   Genes: CPA5 [HGNC:15722] or CPA6 [HGNC:17245] or CPA1 [HGNC:2296] or CPA2 [HGNC:2297]
   Evidence: PMID 1800960

35. RE2273, EC 3.4.17.1
   H2O + neuromedin N <=> L-leucine + neuromedin N (1-4)  (extracellular space)
   Genes: CPA5 [HGNC:15722] or CPA6 [HGNC:17245] or CPA1 [HGNC:2296] or CPA2 [HGNC:2297]
   Evidence: PMID 1309362

36. RE2304, EC 3.4.21.59
   2 H2O + kinetensin <=> L-leucine + kinetensin 1-3 + kinetensin 4-8  (extracellular space)
   Genes: TPSAB1 [HGNC:12019] or TPSD1 [HGNC:14118] or TPSB2 [HGNC:14120]
   Evidence: PMID 1800960

37. RE1050, EC 1.11.1.7
   2 H2O + 6 H+ + 2 hydrogensulfite + 2 cyanate => 3 hydrogen peroxide + 2 cyanosulfurous acid anion  (cytoplasm)
   Genes: TPO [HGNC:12015] or PRDX6 [HGNC:16753]
   Evidence: PMID 11013238

38. RE1050, EC 1.11.1.7
   6 H+ + 2 H2O + 2 hydrogensulfite + 2 cyanate => 3 hydrogen peroxide + 2 cyanosulfurous acid anion  (extracellular space)
   Genes: LPO [HGNC:6678]
   Evidence: PMID 11013238

39. RE1050, EC 1.11.1.7
   2 H2O + 6 H+ + 2 cyanate + 2 hydrogensulfite => 3 hydrogen peroxide + 2 cyanosulfurous acid anion  (lysosome)
   Genes: PRDX6 [HGNC:16753] or MPO [HGNC:7218]
   Evidence: PMID 11013238

40. RE1050, EC 1.11.1.7
   2 H2O + 6 H+ + 2 cyanate + 2 hydrogensulfite => 3 hydrogen peroxide + 2 cyanosulfurous acid anion  (nucleus)
   Genes: MPO [HGNC:7218]
   Evidence: PMID 11013238

41. RE1062, EC 3.4.24.16
   H2O + neurotensin <=> neurotensin 1-10 + neurotensin 11-13  (cytoplasm)
   Evidence: PMID 11284698, 8869556, 9257187

42. RE1062, EC 3.4.24.16
   H2O + neurotensin <=> neurotensin 1-10 + neurotensin 11-13  (mitochondrion)
   Genes: NLN [HGNC:16058]
   Evidence: PMID 11284698, 8869556, 9257187

43. RE1063, EC 3.4.24.15
   H2O + dynorphin A 1-8 <=> dynorphin A (1-5) + dynorphin A (6-8)  (cytoplasm)
   Evidence: PMID 11284698, 8373360

44. RE1064, EC 3.4.24.15
   2 H2O + dynorphin B <=> dynorphin A (1-5) + dynorphin B (10-13) + dynorphin B (6-9)  (cytoplasm)
   Evidence: PMID 11284698, 8373360

45. RE1860, EC 3.1.4.37
   H2O + 2',3'-cyclic UMP(1-) <=> H+ + 3'-UMP(2-)  (cytoplasm)
   Evidence: PMID 12225906
   Note: IT - fixed proton

46. RE1860, EC 3.1.4.37
   H2O + 2',3'-cyclic UMP(1-) <=> H+ + 3'-UMP(2-)  (extracellular space)
   Genes: CNP [HGNC:2158]
   Evidence: PMID 12225906

47. RE2127, EC 2.1.1.6
   S-adenosyl-L-methionine + N-benzoylglycinate => H+ + S-adenosyl-L-homocysteine + o-methylhippuric acid  (cytoplasm)
   Evidence: PMID 4436409

48. RE2155, EC 1.14.99.10
   dioxygen + H+ + NADH(2-) + 3alpha-hydroxy-5alpha-pregnan-20-one => H2O + NAD(1-) + 21-hydroxyallopregnanolone  (endoplasmic reticulum)
   Genes: CYP21A2 [HGNC:2600]
   Evidence: PMID 12376740

49. RE2221
   H+ + dioxygen + NADH(2-) + 8-dehydrocholesterol => H2O + NAD(1-) + 27alpha-hydroxy-8-dehydrocholesterol  (mitochondrion)
   Genes: CYP27A1 [HGNC:2605]
   Evidence: PMID 11254748, 12581873

50. RE2265, EC 3.4.21.35
   2 H2O + somatostatin + 2 H+ <=> L-alanine + glycine + Somatostatin fragment 3-14  (cytoplasm)
   Evidence: PMID 9355730

51. RE2272, EC 3.4.14.9
   H2O + neuromedin B <=> neuromedin B (1-3) + neuromedin B (4-10)  (cytoplasm)
   Evidence: PMID 12038963

52. RE2272, EC 3.4.14.9
   H2O + neuromedin B <=> neuromedin B (1-3) + neuromedin B (4-10)  (lysosome)
   Genes: TPP1 [HGNC:2073]
   Evidence: PMID 12038963

53. RE2306, EC 3.4.19.6
   H2O + protirelin <=> 5-oxoprolinate + histidyl-prolinamide  (cytoplasm)
   Genes: TRHDE [HGNC:30748]
   Evidence: PMID 10491199

54. RE2404, EC 2.4.1.17
   UDP-alpha-D-glucuronate(3-) + 3-carboxy-alpha-chromanol => UDP(3-) + alpha-CEHC-glucuronide  (endoplasmic reticulum)
   Genes: UGT1A1 [HGNC:12530] or UGT1A10 [HGNC:12531] or UGT1A3 [HGNC:12535] or UGT1A4 [HGNC:12536] or UGT1A5 [HGNC:12537] or UGT1A6 [HGNC:12538] or UGT1A7 [HGNC:12539] or UGT1A9 [HGNC:12541] or UGT2B10 [HGNC:12544] or UGT2B11 [HGNC:12545] or UGT2B15 [HGNC:12546] or UGT2B17 [HGNC:12547] or UGT2B4 [HGNC:12553] or UGT2B7 [HGNC:12554] or UGT2B28 [HGNC:13479]
   Evidence: PMID 10191290

55. RE2405, EC 2.4.1.17
   UDP-alpha-D-glucuronate(3-) + gama-carboxyethyl-hydroxychroman => UDP(3-) + gama-CEHC-glucuronide  (endoplasmic reticulum)
   Genes: UGT1A1 [HGNC:12530] or UGT1A10 [HGNC:12531] or UGT1A3 [HGNC:12535] or UGT1A4 [HGNC:12536] or UGT1A5 [HGNC:12537] or UGT1A6 [HGNC:12538] or UGT1A7 [HGNC:12539] or UGT1A9 [HGNC:12541] or UGT2B10 [HGNC:12544] or UGT2B11 [HGNC:12545] or UGT2B15 [HGNC:12546] or UGT2B17 [HGNC:12547] or UGT2B4 [HGNC:12553] or UGT2B7 [HGNC:12554] or UGT2B28 [HGNC:13479]
   Evidence: PMID 10191290

56. RE2444
   H2O + 5-HT-moduline <=> L-leucyl-L-serine + L-alanyl-L-leucine  (cytoplasm)
   Evidence: PMID 10440096

57. RE2445, EC 3.4.15.1
   H2O + N-acetyl-seryl-aspartyl-lysyl-proline <=> N-acetyl-seryl-aspartate + lysyl-proline  (cytoplasm)
   Genes: ACE2 [HGNC:13557] or ACE [HGNC:2707]
   Evidence: PMID 11244003

58. RE2445, EC 3.4.15.1
   H2O + N-acetyl-seryl-aspartyl-lysyl-proline <=> N-acetyl-seryl-aspartate + lysyl-proline  (extracellular space)
   Genes: ACE2 [HGNC:13557] or ACE [HGNC:2707]
   Evidence: PMID 11244003

59. RE2474, EC 1.14.13.67
   dioxygen + H+ + NADPH(4-) + diazepam => H2O + NADP(3-) + formaldehyde + nordazepam  (endoplasmic reticulum)
   Genes: CYP3A4 [HGNC:2637]
   Evidence: PMID 9586962

60. RE2513, EC 1.11.1.7
   H2O + hypochlorous acid => hydrogen peroxide + H+ + chloride  (cytoplasm)
   Genes: TPO [HGNC:12015] or PRDX6 [HGNC:16753]
   Evidence: PMID 10753880

61. RE2513, EC 1.11.1.7
   H2O + hypochlorous acid => H+ + chloride + hydrogen peroxide  (extracellular space)
   Genes: LPO [HGNC:6678]
   Evidence: PMID 10753880

62. RE2513, EC 1.11.1.7
   H2O + hypochlorous acid => H+ + hydrogen peroxide + chloride  (lysosome)
   Genes: PRDX6 [HGNC:16753] or MPO [HGNC:7218]
   Evidence: PMID 10753880

63. RE2513, EC 1.11.1.7
   H2O + hypochlorous acid => H+ + hydrogen peroxide + chloride  (nucleus)
   Genes: MPO [HGNC:7218]
   Evidence: PMID 10753880

64. RE2514, EC 1.11.1.7
   H+ + nitrite + hypochlorous acid <=> H2O + nitryl chloride  (cytoplasm)
   Genes: TPO [HGNC:12015] or PRDX6 [HGNC:16753]
   Evidence: PMID 9450756

65. RE2514, EC 1.11.1.7
   H+ + nitrite + hypochlorous acid <=> H2O + nitryl chloride  (extracellular space)
   Genes: LPO [HGNC:6678]
   Evidence: PMID 9450756

66. RE2514, EC 1.11.1.7
   H+ + hypochlorous acid + nitrite <=> H2O + nitryl chloride  (lysosome)
   Genes: PRDX6 [HGNC:16753] or MPO [HGNC:7218]
   Evidence: PMID 9450756

67. RE2514, EC 1.11.1.7
   H+ + hypochlorous acid + nitrite <=> H2O + nitryl chloride  (nucleus)
   Genes: MPO [HGNC:7218]
   Evidence: PMID 9450756

68. RE2541, EC 3.2.1.31
   H2O + gama-CEHC-glucuronide <=> H+ + D-glucuronate + gama-carboxyethyl-hydroxychroman  (extracellular space)
   Genes: KL [HGNC:6344]
   Evidence: PMID 10191290

69. RE3381, EC 3.2.1.31
   H2O + alpha-CEHC-glucuronide <=> H+ + D-glucuronate + 3-carboxy-alpha-chromanol  (extracellular space)
   Genes: KL [HGNC:6344]
   Evidence: PMID 10191290, 10690708, 11087858, 11818531

70. RE2541, EC 3.2.1.31
   H2O + gama-CEHC-glucuronide <=> H+ + D-glucuronate + gama-carboxyethyl-hydroxychroman  (lysosome)
   Genes: GUSB [HGNC:4696]
   Evidence: PMID 10191290

71. RE3381, EC 3.2.1.31
   H2O + alpha-CEHC-glucuronide <=> H+ + D-glucuronate + 3-carboxy-alpha-chromanol  (lysosome)
   Genes: GUSB [HGNC:4696]
   Evidence: PMID 10191290, 10690708, 11087858, 11818531

72. RE2622, EC 2.4.1.17
   UDP-alpha-D-glucuronate(3-) + 2-hydroxyamino-3,8-dimethylimidazo[4,5-f]quinoxaline => H+ + UDP(3-) + 2-hydroxyamino-MeIQx-N2-(beta-1-glucosiduronyl)-2-hydroxyamino-3,8-dimethylimidazo[4,5-f]quinoxaline  (cytoplasm)
   Genes: UGT1A1 [HGNC:12530]
   Evidence: PMID 10537291

73. RE2622, EC 2.4.1.17
   UDP-alpha-D-glucuronate(3-) + 2-hydroxyamino-3,8-dimethylimidazo[4,5-f]quinoxaline => H+ + UDP(3-) + 2-hydroxyamino-MeIQx-N2-(beta-1-glucosiduronyl)-2-hydroxyamino-3,8-dimethylimidazo[4,5-f]quinoxaline  (endoplasmic reticulum)
   Genes: UGT1A1 [HGNC:12530] or UGT1A10 [HGNC:12531] or UGT1A3 [HGNC:12535] or UGT1A4 [HGNC:12536] or UGT1A5 [HGNC:12537] or UGT1A6 [HGNC:12538] or UGT1A7 [HGNC:12539] or UGT1A9 [HGNC:12541] or UGT2B10 [HGNC:12544] or UGT2B11 [HGNC:12545] or UGT2B15 [HGNC:12546] or UGT2B17 [HGNC:12547] or UGT2B4 [HGNC:12553] or UGT2B7 [HGNC:12554] or UGT2B28 [HGNC:13479]
   Evidence: PMID 10537291

74. RE3515
   H+ + 3-(methylthio)propionate <=> methanethiol + acrylate  (cytoplasm)
   Evidence: PMID 479166

75. Thioredoxin (ubiquinone 10) reductase (NADPH), EC 1.8.1.9
   H+ + NADPH(4-) + coenzyme Q10 => NADP(3-) + ubiquinol-10  (cytoplasm)
   Genes: TXNRD1 [HGNC:12437]
   Evidence: PMID 12435734, 8577704, 8999974
   Note: Xia et al, 2003, JBC, 2141-2146

76. RE0383, EC 1.1.1.2
   NADP(3-) + L-gulonate <=> H+ + NADPH(4-) + D-glucuronate  (cytoplasm)
   Genes: AKR1A1 [HGNC:380]
   Evidence: PMID 1748675

77. RE2541, EC 3.2.1.31
   H2O + gama-CEHC-glucuronide <=> H+ + D-glucuronate + gama-carboxyethyl-hydroxychroman  (cytoplasm)
   Genes: KL [HGNC:6344]
   Evidence: PMID 10191290

78. RE2405, EC 2.4.1.17
   UDP-alpha-D-glucuronate(3-) + gama-carboxyethyl-hydroxychroman => UDP(3-) + gama-CEHC-glucuronide  (cytoplasm)
   Genes: UGT1A1 [HGNC:12530]
   Evidence: PMID 10191290

79. RE3381, EC 3.2.1.31
   H2O + alpha-CEHC-glucuronide <=> H+ + D-glucuronate + 3-carboxy-alpha-chromanol  (cytoplasm)
   Genes: KL [HGNC:6344]
   Evidence: PMID 10191290, 10690708, 11087858, 11818531

80. RE2404, EC 2.4.1.17
   UDP-alpha-D-glucuronate(3-) + 3-carboxy-alpha-chromanol => UDP(3-) + alpha-CEHC-glucuronide  (cytoplasm)
   Genes: UGT1A1 [HGNC:12530]
   Evidence: PMID 10191290

81. RE2474, EC 1.14.13.67
   dioxygen + H+ + NADPH(4-) + diazepam => H2O + NADP(3-) + formaldehyde + nordazepam  (cytoplasm)
   Genes: (CYP17A1 [HGNC:2593] and POR [HGNC:9208]) or (CYP2B6 [HGNC:2615] and POR [HGNC:9208]) or (CYP2E1 [HGNC:2631] and POR [HGNC:9208]) or (CYP3A4 [HGNC:2637] and POR [HGNC:9208]) or (CYP3A7 [HGNC:2640] and POR [HGNC:9208]) or (CYP4F3 [HGNC:2646] and POR [HGNC:9208])
   Evidence: PMID 9586962

82. RE2526, EC 1.6.5.5
   H+ + NADPH(4-) + 5,6-dihydroxyindole <=> NADP(3-) + leukoaminochrome  (cytoplasm)
   Evidence: PMID 9164836

83. RE2026
   5-(S-L-cysteinyl)-dopaquinone <=> H2O + H+ + 1,4-benzothiazine-o-quinonimine  (cytoplasm)
   Evidence: PMID 10490271, 10806337

84. RE2027
   5-S-cysteinyldopa + 1,4-benzothiazine-o-quinonimine <=> 5-(S-L-cysteinyl)-dopaquinone + 3,4-dihydro-1,4-benzothiazine-3-carboxylate  (cytoplasm)
   Evidence: PMID 10490271, 10806337

85. RE2028
   3,4-dihydro-1,4-benzothiazine-3-carboxylate <=> H+ + CO2 + benzothiazine + 2 electron  (cytoplasm)
   Evidence: PMID 10490271, 10806337

86. RE2029
   H2O + benzothiazine <=> 3,5-dihydroxy-3,4-dihydro-1,4-benzothiazine  (cytoplasm)
   Evidence: PMID 10490271, 10806337

Genes: ADHFE1, ADH1A, ADH1B, ADH1C, ADH4, ADH5, ADH6, ADH7, PTGR3, CAT, CA1, CA12, CA14, CA2, CA3, CA4, CA6, CA7, CA9, CA13, CA5A, CA5B, G6PC3, G6PC2, G6PC1, PRDX6, EPX, MPO, TXNRD1, FTMT, CP, FTH1, FTL, AKR1A1, TPO, LPO, ACE2, NLN, TST, CNP, CYP21A2, CYP27A1, CMA1, CPA5, CPA6, CPA1, CPA2, TPP1, TPSAB1, TPSD1, TPSB2, TRHDE, UGT1A1, UGT1A10, UGT1A3, UGT1A4, UGT1A5, UGT1A6, UGT1A7, UGT1A9, UGT2B10, UGT2B11, UGT2B15, UGT2B17, UGT2B4, UGT2B7, UGT2B28, ACE, CYP17A1, POR, CYP2B6, CYP2E1, CYP3A4, CYP3A7, CYP4F3, KL, GUSB